A drug

Properties:
Formula: C15H22N2O6
Exact mass: 326.1478
Mol weight: 326.34

Efficacy:
Antiglaucoma, Antihypertensive, Vasodilator, alpha1/beta-Adrenergic receptor antagonist

Targets:
ADRB
ADRA1

Pathways of the targets:
Calcium signaling pathway (hsa04020)
cGMP-PKG signaling pathway (hsa04022)
cAMP signaling pathway (hsa04024)
Neuroactive ligand-receptor interaction (hsa04080)
Adrenergic signaling in cardiomyocytes (hsa04261)
Vascular smooth muscle contraction (hsa04270)

Class:
Cardiovascular agent
DG01466  Adrenergic receptor antagonist
DG03180  alpha1 and beta-Adrenergic receptor antagonist
DG03231  Antihypertensive
DG03180  alpha1 and beta-Adrenergic receptor antagonist
Ophthalmic agent
DG03201  Intraocular pressure lowering agent

Name of this drug: Nipradilol (JAN/INN)
KEGG drug D01691
Also called: Hypadil (TN)

Classification:
Therapeutic category of drugs in Japan > 1  Agents affecting nervous system and sensory organs > 13  Agents affecting sensory organs > 131  Ophthalmic agents > 1319  Others
Therapeutic category of drugs in Japan > 2  Agents affecting individual organs > 21  Cardiovascular agents > 214  Antihypertensives > 2149  Others
Drug groups > Cardiovascular agent > DG01466  Adrenergic receptor antagonist > DG03180  alpha1 and beta-Adrenergic receptor antagonist
Drug groups > Cardiovascular agent > DG03231  Antihypertensive > DG03180  alpha1 and beta-Adrenergic receptor antagonist
Drug groups > Ophthalmic agent > DG03201  Intraocular pressure lowering agent
Drug classes > Cardiovascular agent > DG03231  Antihypertensive
Drug classes > Ophthalmic agent > DG03201  Intraocular pressure lowering agent
Target-based classification of drugs > G Protein-coupled receptors > Rhodopsin family > Adrenaline > ADRA1
Target-based classification of drugs > G Protein-coupled receptors > Rhodopsin family > Adrenaline > ADRB

Comment:
Propranolol derivative
Therapeutic category: 1319 2149
Product: D01691<JP>

Cross-references:
CAS: 81486-22-8
PubChem: 7848754
ChEBI: 31682
LigandBox: D01691
J-GLOBAL: J32.853G
